MNXR160204: Conjugation of oxypurinol to oxypurinol-7-riboside

Reaction: alloxanthine (MNXM1101260) + Udp-ribose (MNXM744971) = UDP (MNXM1102128) + 3 H(+) (MNXM1) + Oxypurinol-7-riboside (MNXM744806)
Mass and charge balanced.
Compounds:
- alloxanthine (MNXM1101260; chebi:28315), C5H4N4O2, charge 0, SMILES O=C1NC(=O)C2=C(NN=C2)N1
- Udp-ribose (MNXM744971; biggM:udprib), C14H22N2O17P2, charge 0, SMILES O=C1C=CNC(=O)N1C1OC(COP(=O)(O)OP(=O)(O)OOC2OCC(O)C(O)C2O)C(O)C1O
- UDP (MNXM1102128; chebi:58223), C9H11N2O12P2, charge -3, SMILES O=C1C=CN([C@@H]2O[C@H](COP(=O)([O-])OP(=O)([O-])[O-])[C@@H](O)[C@H]2O)C(=O)N1
- H(+) (MNXM1; mnx:PROTON), H, charge 1, SMILES [H+]
- Oxypurinol-7-riboside (MNXM744806; biggM:oxy7rb), C10H12N4O7, charge 0, SMILES O=C1NC(=O)C2=C(N1)N(OC1OCC(O)C(O)C1O)N=C2

The same reaction in each source database:
- BiGG OXYP2CONJ (Conjugation of oxypurinol to oxypurinol-7-riboside): H+ + UDP C9H11N2O12P2 + Oxypurinol-7-riboside = Oxypurinol + Udp-ribose
- VMH OXYP2CONJ: oxypurinol + udp-ribose => h + UDP + oxypurinol-7-riboside
